miR-508-5p
Type: microRNA
Organism: Homo sapiens
Identifier: URS000021202F_9606

Targets:
1. miR-508-5p (microRNA) destabilizes SOX11 by post transcriptional regulation. PMID 39873049